# pleckstrin homology-like domain family A
KEGG ortholog K23793
Symbol: PHLDA

Functional classification:
KEGG Orthology (KO) > Brite Hierarchies > Protein families: signaling and cellular processes > Domain-containing proteins not elsewhere classified
Domain-containing proteins not elsewhere classified > Pleckstrin homology (PH) domain-containing proteins > Other PH domain-containing proteins

Genes in model organisms:
Homo sapiens (human): PHLDA1, PHLDA3, PHLDA2
Mus musculus (house mouse): Phlda1, Phlda2, Phlda3
Rattus norvegicus (rat): Phlda2, Phlda1, Phlda3
Danio rerio (zebrafish): phlda3, phlda1, phlda2

References:
Neef R et al. Identification of the human PHLDA1/TDAG51 gene: down-regulation in metastatic melanoma contributes to apoptosis resistance and growth deregulation. Cancer Res 62:5920-9 (2002)
Frank D et al. A novel pleckstrin homology-related gene family defined by Ipl/Tssc3, TDAG51, and Tih1: tissue-specific expression, chromosomal location, and parental imprinting. Mamm Genome 10:1150-9 (1999) doi:10.1007/s003359901182
